Candidate Homo sapiens genes, from OCR of the figure and alias matching: GRK3, GRK4, GRK6, GRK1, GRK7, GRK2, GRK5

Caption: Simplified scheme representing classical and biased GPCR signaling. In classical (unbiased) GPCR activation, a G protein-dependent as well as β-arrestin-dependent pathways can be activated. In case of binding of biased agonist, the signaling can be biased either toward G protein-dependent signaling pathway or β-arrestin-dependent signaling pathway.
Paper: Allosteric Modulation of Cannabinoid Receptor 1—Current Challenges and Future Opportunities. Szymon Hryhorowicz, et al. Int J Mol Sci. 2019 Dec;20(23):5874. PMC6928801, F3
Pathway figure: Simplified scheme representing classical and biased GPCR signaling
